6,7-dimethyl-8-ribityllumazine synthase (gene RIBH, UniProt Q5GT94, HMDBP13890); also called DMRL synthase, LS, Lumazine synthase

Organism: Wolbachia endosymbiont strain TRS of Brugia malayi
EC: 2.5.1.78
Specific function: Catalyzes the formation of 6,7-dimethyl-8-ribityllumazine by condensation of 5-amino-6-(D-ribitylamino)uracil with 3,4-dihydroxy-2-butanone 4-phosphate. This is the penultimate step in the biosynthesis of riboflavin.
Domains: DMRL_synthase (PF00885)

Pathways:
Biosynthesis of cofactors (map01240); Biosynthesis of secondary metabolites (map01110); riboflavin biosynthesis; Riboflavin metabolism (map00740)

Associated metabolites:
Lumazine

Gene Ontology:
Biological process: riboflavin biosynthetic process
Cellular component: riboflavin synthase complex
Molecular function: 6,7-dimethyl-8-ribityllumazine synthase activity

References:
PMID 15780005